# Mannose-6-phosphate isomerase (PMI40, YER003C, UniProt P29952); also called Phosphohexomutase, Phosphomannose isomerase, PMI

Organism: Saccharomyces cerevisiae S288C
EC: 5.3.1.8
Location: Cytoplasm
General function: Involved in mannose-6-phosphate isomerase activity
Specific function: Involved in the synthesis of the GDP-mannose and dolichol-phosphate-mannose required for a number of critical mannosyl transfer reactions

## Pathways
Amino sugar and nucleotide sugar metabolism (PW002413); Mannose Metabolism (PW002391); Amino sugar and nucleotide sugar metabolism (ec00520); Fructose and mannose metabolism (ec00051)

## Metabolites
Fructose 6-phosphate; Mannose 6-phosphate; D-mannose 6-phosphate; Beta-D-Fructose 6-phosphate

## Gene Ontology
Function: intramolecular oxidoreductase activity; intramolecular oxidoreductase activity, interconverting aldoses and ketoses; mannose-6-phosphate isomerase activity; catalytic activity; binding; ion binding; cation binding; metal ion binding; transition metal ion binding; zinc ion binding; isomerase activity
Process: metabolic process; primary metabolic process; carbohydrate metabolic process

## References
PMID 1377774, PMID 9169868, PMID 8448139, PMID 14562106, PMID 18407956